Reaction: diphosphate (MNXM11) + adenylylcarboxyglycine residue (MNXM145753) = a [SAMP] C-terminal glycine (MNXM148775) + ATP (MNXM3)
Not balanced or not checked.
Compounds:
- diphosphate (MNXM11; chebi:33019), HO7P2, charge -3, SMILES [H]OP(=O)([O-])OP(=O)([O-])[O-]
- adenylylcarboxyglycine residue (MNXM145753; chebi:83151), C12H15N6O8P*, charge -1, SMILES [*]NCC(=O)OP(=O)([O-])OC[C@H]1O[C@@H](N2C=NC3=C2N=CN=C3N)[C@H](O)[C@@H]1O
- a [SAMP] C-terminal glycine (MNXM148775; metacycM:SAMP-C-Terminal-Glycine), C2H3NO2*, charge -1, SMILES [*]NCC(=O)[O-]
- ATP (MNXM3; chebi:30616), C10H12N5O13P3, charge -4, SMILES NC1=NC=NC2=C1N=CN2[C@@H]1O[C@H](COP(=O)([O-])OP(=O)([O-])OP(=O)([O-])[O-])[C@@H](O)[C@H]1O

The same reaction in each source database:
- MetaCyc: a [SAMP] C-terminal glycine + ATP + H+ => a carboxyadenylated [SAMP] C-terminal glycine + diphosphate

Names: SAMP-activating enzyme
EC numbers: 2.7.7.100 (SAMP-activating enzyme)
Source identifiers: MetaCyc RXN-18689
MetaNetX MNXR164029
